Ortholog: calcium-binding tyrosine phosphorylation-regulated protein
KEGG ortholog K25629
Symbol: CABYR

[Functional classification]
* KEGG Orthology (KO) > Brite Hierarchies > Protein families: signaling and cellular processes > Cilium and associated proteins
* Cilium and associated proteins > Motile cilia and associated proteins > Sperm associated proteins

[Genes in model organisms]
* Homo sapiens (human): CABYR
* Mus musculus (house mouse): Cabyr
* Rattus norvegicus (rat): Cabyr

[References]
* Naaby-Hansen S et al. CABYR, a novel calcium-binding tyrosine phosphorylation-regulated fibrous sheath protein involved in capacitation. Dev Biol 242:236-54 (2002) PMID:11820818
